Reaction: NAD+ + (2S,3S)-1,4-Dimethoxy-2,3-butanediol <-> Unknown + NADH + H+ (SABIO-RK)

Ovis aries: L-iditol 2-dehydrogenase (EC 1.1.1.14), SORD (P07846). Source: Substrate specificity of sheep liver sorbitol dehydrogenase (PMID 9461546).
  NAD+ + (2S,3S)-1,4-Dimethoxy-2,3-butanediol => Unknown + H+ + NADH; tissue liver; pH 9.9, 23.5 °C; concentration(NAD+) 0.001 M, kcat 0.5 s^-1, kcat/Km((2S,3S)-1,4-Dimethoxy-2,3-butanediol) 5.9e+04 M^-1 s^-1, Km((2S,3S)-1,4-Dimethoxy-2,3-butanediol) 0.085 M, concentration((2S,3S)-1,4-Dimethoxy-2,3-butanediol) 0.015 to 0.425 M